MNXR207276: reaction in the MetaNetX namespace

Reaction: hydrogencarbonate (MNXM1094693) [side 1] + 2,4-dinitrophenyl-S-glutathione (MNXM1101886) [side 1] + prostaglandin-c2 (MNXM1560467) [side 2] = hydrogencarbonate (MNXM1094693) [side 2] + 2,4-dinitrophenyl-S-glutathione (MNXM1101886) [side 2] + prostaglandin-c2 (MNXM1560467) [side 1]
Mass and charge balanced. Transport between compartments.
Compounds:
- hydrogencarbonate (MNXM1094693; chebi:17544), CHO3, charge -1, SMILES [H]OC(=O)[O-]
- 2,4-dinitrophenyl-S-glutathione (MNXM1101886; chebi:133977), C16H18N5O10S, charge -1, SMILES [NH3+][C@@H](CCC(=O)N[C@@H](CSC1=C([N+](=O)[O-])C=C([N+](=O)[O-])C=C1)C(=O)NCC(=O)[O-])C(=O)[O-]
- prostaglandin-c2 (MNXM1560467; vmhM:HC02207), C20H29O4, charge -1, SMILES CCCCC[C@H](O)/C=C/C1=CCC(=O)[C@@H]1C/C=C/CCCC(=O)[O-]

The same reaction in each source database:
- VMH r2273: Bicarbonate [cytosol] + 1-(S-Glutathionyl)-2,4-Dinitrobenzene [cytosol] + prostaglandin-c2 [extracellular] => Bicarbonate [extracellular] + 1-(S-Glutathionyl)-2,4-Dinitrobenzene [extracellular] + prostaglandin-c2 [cytosol]
